Pathway figure: Novel Translational and Phosphorylation Modification Regulation Mechanisms of Tomato (Solanum lycopersicum) Fruit Ripening Revealed by Integrative Proteomics and Phosphoproteomics
Paper: Novel Translational and Phosphorylation Modification Regulation Mechanisms of Tomato (Solanum lycopersicum) Fruit Ripening Revealed by Integrative Proteomics and Phosphoproteomics. Qiaoli Xie, et al. Int J Mol Sci. 2021 Nov;22(21):11782. PMC8584006, F10

Caption: Schematic diagram of representative DEPs and DEPPs in metabolic pathways during fruit-ripening. (A) Respiratory chain, (B) Carotenoid biosynthesis, (C) Flavonoid biosynthesis, (D) α-linolenic acid metabolism, (E) Terpenoid synthesis, (F) Phenylalanine, tyrosine and tryptophan biosynthesis, (G) Fatty acid metabolism, (H) Photosynthesis, (I) Ribosome assembly, (J) Photosynthesis (Phosphoproteomic), (K) AGE-RAGE signaling pathway, (L) MAPK signaling pathway, (M) Ribosome assembly (Phosphoproteomic). The metabolic pathways are constructed from on proteomics and phosphoproteomics data. The red fonts represent up-regulation, green fonts represent down-regulation.
